Organism: Homo sapiens
Location: Cytoplasm
General function: Involved in protein binding
Specific function: Blocks Ras-mediated inhibition of integrin activation and modulates the ERK MAP kinase cascade. Inhibits RPS6KA3 activities by retaining it in the cytoplasm. Inhibits both TNFRSF6- and TNFRSF1A-mediated CASP8 activity and apoptosis. Regulates glucose transport by controlling both the content of SLC2A1 glucose transporters on the plasma membrane and the insulin-dependent trafficking of SLC2A4 from the cell interior to the surface
Domains: DED (PF01335)

Associated metabolites
Calcium

Gene Ontology
Function: binding; protein binding
Process: biological regulation; regulation of apoptosis; regulation of programmed cell death; regulation of cell death; regulation of biological process; regulation of cellular process

References
PMID 15489334, PMID 18669648, PMID 17081983, PMID 18187866, PMID 19413330, PMID 17287340, PMID 10442631, PMID 8662970, PMID 9670003, PMID 10607908

Protein: Astrocytic phosphoprotein PEA-15 (gene PEA15, UniProt Q15121, HMDBP07939, locus 1q21.1); also called 15 kDa phosphoprotein enriched in astrocytes, PED, Phosphoprotein enriched in diabetes